Reaction: Crocetin dialdehyde <=> Crocetin
KEGG reaction R12135

Equation
Crocetin dialdehyde <=> Crocetin

Compounds
  Crocetin (C08588, C20H24O4)
  Crocetin dialdehyde (C19730, C20H24O2)

Pathways
  Biosynthesis of various plant secondary metabolites (map00999)
  Metabolic pathways (map01100)
  Biosynthesis of secondary metabolites (map01110)

Comment
  unclear reaction

References
  Moraga AR et al. Glucosylation of the saffron apocarotenoid crocetin by a glucosyltransferase isolated from Crocus sativus stigmas. Planta 219:955-66 (2004) PMID:15605174
